Organism: Shewanellaceae
Source: RegPrecise 3
Regulator type: Transcription factor
Regulation mode: repressor
Genomes: Shewanella sp MR-4 (2 genes); Shewanella sp MR-7 (2 genes); Shewanella sp ANA-3 (2 genes); Shewanella oneidensis MR-1 (2 genes); Shewanella piezotolerans WP3 (2 genes); Shewanella denitrificans OS217 (2 genes); Shewanella frigidimarina NCIMB 400 (2 genes); Shewanella putrefaciens CN-32 (2 genes); Shewanella loihica PV-4 (2 genes); Shewanella baltica OS155 (2 genes); Shewanella amazonensis SB2B (2 genes); Shewanella sp W3-18-1 (2 genes); Shewanella woodyi ATCC 51908 (2 genes); Shewanella pealeana ATCC 700345 (2 genes); Shewanella sediminis HAW-EB3 (2 genes); Shewanella halifaxensis HAW-EB4 (2 genes)
Most common sites: TTGTAGTCTAGTCTTTTTTTGACTACAA, TTGTAGTCAAAAAAAGACTAGACTACAA, TTGTAGTCTAGTCTTTTTTTGGCTACAA, TTGTAGCCAAAAAAAGACTAGACTACAA, TTGTAGTCTAGTGTATTTTTTACTACAA, TTGTAGTAAAAAATACACTAGACTACAA

Regulated gene orthologs, most conserved first:
- SO4705 (transcriptional regulator, XRE family): 16 of 16 genomes (Shewmr4_3851, Shewmr7_3944, Shewana3_4059, SO_4705, swp_2678, Sden_0218, Sfri_3903, Sputcn32_3866, Shew_2560, Sbal_0106, Sama_0680, Sputw3181_0087, Swoo_3044, Spea_2004, Ssed_1608, Shal_2297)
- SO4706 (Malate synthase-related protein): 16 of 16 genomes (Shewmr4_3852, Shewmr7_3945, Shewana3_4060, SO_4706, swp_2677, Sden_0217, Sfri_3904, Sputcn32_3867, Shew_2559, Sbal_0105, Sama_0681, Sputw3181_0086, Swoo_3043, Spea_2005, Ssed_1609, Shal_2296)

Regulog: SO4705 - Shewanellaceae
Regulator family: XRE
